[Reduced NADPH---hemoprotein reductase] (part 1 of 3)
KEGG compound C03024
Also called: Reduced flavoprotein

Reactions
* Heme + 3 [Reduced NADPH---hemoprotein reductase] + 3 Oxygen <=> Biliverdin + CO + Fe2+ + 3 [Oxidized NADPH---hemoprotein reductase] + 3 H2O (R00311, EC 1.14.14.18)
* L-Tyrosine + Oxygen + [Reduced NADPH---hemoprotein reductase] <=> N-Hydroxy-L-tyrosine + [Oxidized NADPH---hemoprotein reductase] + H2O (R00730, EC 1.14.14.36)
* Benzoate + [Reduced NADPH---hemoprotein reductase] + Oxygen <=> 4-Hydroxybenzoate + [Oxidized NADPH---hemoprotein reductase] + H2O (R01295, EC 1.14.14.92)
* Fatty acid + Oxygen + [Reduced NADPH---hemoprotein reductase] <=> omega-Hydroxy fatty acid + [Oxidized NADPH---hemoprotein reductase] + H2O (R01348, EC 1.14.14.177, 1.14.14.80)
* Cholesterol + Oxygen + [Reduced NADPH---hemoprotein reductase] <=> 7alpha-Hydroxycholesterol + [Oxidized NADPH---hemoprotein reductase] + H2O (R01463, EC 1.14.14.23)
* Androstenedione + [Reduced NADPH---hemoprotein reductase] + Oxygen <=> 19-Hydroxyandrost-4-ene-3,17-dione + [Oxidized NADPH---hemoprotein reductase] + H2O (R01840, EC 1.14.14.14)
* Androstenedione + [Reduced NADPH---hemoprotein reductase] + Oxygen <=> 7alpha-Hydroxyandrost-4-ene-3,17-dione + [Oxidized NADPH---hemoprotein reductase] + H2O (R01842, EC 1.14.14.1)
* Steroid + [Reduced NADPH---hemoprotein reductase] + Oxygen <=> 21-Hydroxysteroid + [Oxidized NADPH---hemoprotein reductase] + H2O (R02130, EC 1.14.14.16)
* Steroid + [Reduced NADPH---hemoprotein reductase] + Oxygen <=> 17alpha-Hydroxysteroid + [Oxidized NADPH---hemoprotein reductase] + H2O (R02131, EC 1.14.14.19)
* Progesterone + [Reduced NADPH---hemoprotein reductase] + Oxygen <=> 17alpha-Hydroxyprogesterone + [Oxidized NADPH---hemoprotein reductase] + H2O (R02211, EC 1.14.14.19)
* Progesterone + [Reduced NADPH---hemoprotein reductase] + Oxygen <=> 11-Deoxycorticosterone + [Oxidized NADPH---hemoprotein reductase] + H2O (R02213, EC 1.14.14.16)
* trans-Cinnamate + [Reduced NADPH---hemoprotein reductase] + Oxygen <=> 4-Coumarate + [Oxidized NADPH---hemoprotein reductase] + H2O (R02253, EC 1.14.14.91)
* 19-Oxoandrost-4-ene-3,17-dione + Oxygen + [Reduced NADPH---hemoprotein reductase] <=> Estrone + Formate + [Oxidized NADPH---hemoprotein reductase] + H2O (R02351, EC 1.14.14.14)
* Naringenin + [Reduced NADPH---hemoprotein reductase] + Oxygen <=> Eriodictyol + [Oxidized NADPH---hemoprotein reductase] + H2O (R02442, EC 1.14.14.81, 1.14.14.82)
* Naringenin + 2 [Reduced NADPH---hemoprotein reductase] + 2 Oxygen <=> Pentahydroxyflavanone + 2 [Oxidized NADPH---hemoprotein reductase] + 2 H2O (R02443, EC 1.14.14.81)
* (S)-Limonene + Oxygen + [Reduced NADPH---hemoprotein reductase] <=> (-)-trans-Carveol + [Oxidized NADPH---hemoprotein reductase] + H2O (R02468, EC 1.14.14.51)
* (S)-Limonene + [Reduced NADPH---hemoprotein reductase] + Oxygen <=> (-)-trans-Isopiperitenol + [Oxidized NADPH---hemoprotein reductase] + H2O (R02469, EC 1.14.14.99)
* (S)-Limonene + [Reduced NADPH---hemoprotein reductase] + Oxygen <=> (-)-Perillyl alcohol + [Oxidized NADPH---hemoprotein reductase] + H2O (R02470, EC 1.14.14.52)
* Testosterone + [Reduced NADPH---hemoprotein reductase] + Oxygen <=> 19-Hydroxytestosterone + [Oxidized NADPH---hemoprotein reductase] + H2O (R02501, EC 1.14.14.14)
* Testosterone + [Reduced NADPH---hemoprotein reductase] + Oxygen <=> 7alpha-Hydroxytestosterone + [Oxidized NADPH---hemoprotein reductase] + H2O (R02503, EC 1.14.14.1)
* 4-Hydroxyphenylacetonitrile + Oxygen + [Reduced NADPH---hemoprotein reductase] <=> (S)-4-Hydroxymandelonitrile + [Oxidized NADPH---hemoprotein reductase] + H2O (R02708, EC 1.14.14.37)
* 21-Deoxycortisol + [Reduced NADPH---hemoprotein reductase] + Oxygen <=> Cortisol + [Oxidized NADPH---hemoprotein reductase] + H2O (R02838, EC 1.14.14.16)
* Squalene + Oxygen + [Reduced NADPH---hemoprotein reductase] <=> (S)-2,3-Epoxysqualene + [Oxidized NADPH---hemoprotein reductase] + H2O (R02874, EC 1.14.14.17)
* Formononetin + [Reduced NADPH---hemoprotein reductase] + Oxygen <=> Calycosin + [Oxidized NADPH---hemoprotein reductase] + H2O (R03006, EC 1.14.14.88)
* 19-Oxotestosterone + Oxygen + [Reduced NADPH---hemoprotein reductase] <=> Estradiol-17beta + Formate + [Oxidized NADPH---hemoprotein reductase] + H2O (R03087, EC 1.14.14.14)
* Dihydrokaempferol + [Reduced NADPH---hemoprotein reductase] + Oxygen <=> Taxifolin + [Oxidized NADPH---hemoprotein reductase] + H2O (R03124, EC 1.14.14.81, 1.14.14.82)
* Dihydrokaempferol + 2 [Reduced NADPH---hemoprotein reductase] + 2 Oxygen <=> Dihydromyricetin + 2 [Oxidized NADPH---hemoprotein reductase] + 2 H2O (R03125, EC 1.14.14.81)
* 17alpha-Hydroxyprogesterone + [Reduced NADPH---hemoprotein reductase] + Oxygen <=> 11-Deoxycortisol + [Oxidized NADPH---hemoprotein reductase] + H2O (R03326, EC 1.14.14.16)
* 3,9-Dihydroxypterocarpan + [Reduced NADPH---hemoprotein reductase] + Oxygen <=> 3,6,9-Trihydroxypterocarpan + [Oxidized NADPH---hemoprotein reductase] + H2O (R03452, EC 1.14.14.93)
* Loganin + [Reduced NADPH---hemoprotein reductase] + Oxygen <=> Secologanin + [Oxidized NADPH---hemoprotein reductase] + 2 H2O (R03555, EC 1.14.19.62)
* Deoxyloganin + [Reduced NADPH---hemoprotein reductase] + Oxygen <=> Loganin + [Oxidized NADPH---hemoprotein reductase] + H2O (R03556, EC 1.14.14.85)
* Calcidiol + [Oxidized NADPH---hemoprotein reductase] + H2O <=> Vitamin D3 + [Reduced NADPH---hemoprotein reductase] + Oxygen (R03611, EC 1.14.14.24)
* Flavonoid + [Reduced NADPH---hemoprotein reductase] + Oxygen <=> 3'-Hydroxyflavonoid + [Oxidized NADPH---hemoprotein reductase] + H2O (R03615, EC 1.14.14.82)
* Melatonin + [Reduced NADPH---hemoprotein reductase] + Oxygen <=> 6-Hydroxymelatonin + [Oxidized NADPH---hemoprotein reductase] + H2O (R03629, EC 1.14.14.1)
* Taxifolin + [Reduced NADPH---hemoprotein reductase] + Oxygen <=> Dihydromyricetin + [Oxidized NADPH---hemoprotein reductase] + H2O (R03639, EC 1.14.14.81)
* Morphine + [Oxidized NADPH---hemoprotein reductase] + Formaldehyde + H2O <=> Codeine + [Reduced NADPH---hemoprotein reductase] + Oxygen (R03697, EC 1.14.14.1)
* Pregnenolone + [Reduced NADPH---hemoprotein reductase] + Oxygen <=> 17alpha-Hydroxypregnenolone + [Oxidized NADPH---hemoprotein reductase] + H2O (R03783, EC 1.14.14.19)
* Pregnenolone + [Reduced NADPH---hemoprotein reductase] + Oxygen <=> 21-Hydroxypregnenolone + [Oxidized NADPH---hemoprotein reductase] + H2O (R03784, EC 1.14.14.16)
* (S)-Reticuline + [Reduced NADPH---hemoprotein reductase] + Oxygen <=> 1,2-Dehydroreticuline + [Oxidized NADPH---hemoprotein reductase] + 2 H2O (R03833, EC 1.14.19.54)
* (S)-Scoulerine + [Reduced NADPH---hemoprotein reductase] + Oxygen <=> (S)-Cheilanthifoline + [Oxidized NADPH---hemoprotein reductase] + 2 H2O (R03834, EC 1.14.19.65)
* (S)-cis-N-Methylcanadine + [Reduced NADPH---hemoprotein reductase] + Oxygen <=> Allocryptopine + [Oxidized NADPH---hemoprotein reductase] + H2O (R03842, EC 1.14.14.97)
* 11beta-Hydroxyprogesterone + [Reduced NADPH---hemoprotein reductase] + Oxygen <=> Corticosterone + [Oxidized NADPH---hemoprotein reductase] + H2O (R03849, EC 1.14.14.16)
* Leukotriene B4 + [Reduced NADPH---hemoprotein reductase] + Oxygen <=> 20-OH-Leukotriene B4 + [Oxidized NADPH---hemoprotein reductase] + H2O (R03866, EC 1.14.14.94)
* [Reduced NADPH---hemoprotein reductase] + Fatty acid + Oxygen <=> alpha-Hydroxy fatty acid + [Oxidized NADPH---hemoprotein reductase] + H2O (R04121, EC 1.14.14.1)
* [Reduced NADPH---hemoprotein reductase] + Alkane + Oxygen <=> [Oxidized NADPH---hemoprotein reductase] + ROH + H2O (R04122, EC 1.14.14.1)
* p-Coumaroyl quinic acid + [Reduced NADPH---hemoprotein reductase] + Oxygen <=> Chlorogenate + [Oxidized NADPH---hemoprotein reductase] + H2O (R04342, EC 1.14.14.96)
* Linalool + [Reduced NADPH---hemoprotein reductase] + Oxygen <=> (6E)-8-Hydroxylinalool + [Oxidized NADPH---hemoprotein reductase] + H2O (R04366, EC 1.14.14.84)
* Isocorypalmine + [Reduced NADPH---hemoprotein reductase] + Oxygen <=> (S)-Canadine + [Oxidized NADPH---hemoprotein reductase] + 2 H2O (R04400, EC 1.14.19.68)
* N-Hydroxy-L-tyrosine + Oxygen + [Reduced NADPH---hemoprotein reductase] <=> N,N-Dihydroxy-L-tyrosine + [Oxidized NADPH---hemoprotein reductase] + H2O (R04460, EC 1.14.14.36)
* 17alpha-Hydroxypregnenolone + [Reduced NADPH---hemoprotein reductase] + Oxygen <=> 17alpha,21-Dihydroxypregnenolone + [Oxidized NADPH---hemoprotein reductase] + H2O (R04675, EC 1.14.14.16)
* (S)-Cheilanthifoline + [Reduced NADPH---hemoprotein reductase] + Oxygen <=> Stylopine + [Oxidized NADPH---hemoprotein reductase] + 2 H2O (R04690, EC 1.14.19.64)
* (S)-N-Methylcoclaurine + (R)-N-Methylcoclaurine + [Reduced NADPH---hemoprotein reductase] + Oxygen <=> Berbamunine + [Oxidized NADPH---hemoprotein reductase] + 2 H2O (R04694, EC 1.14.19.66)
* (R)-Reticuline + [Reduced NADPH---hemoprotein reductase] + Oxygen <=> Salutaridine + [Oxidized NADPH---hemoprotein reductase] + 2 H2O (R04696, EC 1.14.19.67)
* Protopine + [Reduced NADPH---hemoprotein reductase] + Oxygen <=> 6-Hydroxyprotopine + [Oxidized NADPH---hemoprotein reductase] + H2O (R04699, EC 1.14.14.98)
* (S)-cis-N-Methylstylopine + [Reduced NADPH---hemoprotein reductase] + Oxygen <=> Protopine + [Oxidized NADPH---hemoprotein reductase] + H2O (R04700, EC 1.14.14.97)
* Dihydrosanguinarine + [Reduced NADPH---hemoprotein reductase] + Oxygen <=> 10-Hydroxydihydrosanguinarine + [Oxidized NADPH---hemoprotein reductase] + H2O (R04702, EC 1.14.14.100)
* Dihydrochelirubine + [Reduced NADPH---hemoprotein reductase] + Oxygen <=> 12-Hydroxydihydrochelirubine + [Oxidized NADPH---hemoprotein reductase] + H2O (R04708, EC 1.14.14.101)
* 19-Hydroxyandrost-4-ene-3,17-dione + [Reduced NADPH---hemoprotein reductase] + Oxygen <=> 19-Oxoandrost-4-ene-3,17-dione + [Oxidized NADPH---hemoprotein reductase] + 2 H2O (R04759, EC 1.14.14.14)
* 19-Hydroxytestosterone + [Reduced NADPH---hemoprotein reductase] + Oxygen <=> 19-Oxotestosterone + [Oxidized NADPH---hemoprotein reductase] + 2 H2O (R04761, EC 1.14.14.14)
* 7alpha-Hydroxycholest-4-en-3-one + [Reduced NADPH---hemoprotein reductase] + Oxygen <=> 4-Cholesten-7alpha,12alpha-diol-3-one + [Oxidized NADPH---hemoprotein reductase] + H2O (R04826, EC 1.14.14.139)
* 21-Deoxycortisol + [Oxidized NADPH---hemoprotein reductase] + H2O <=> 11beta-Hydroxyprogesterone + [Reduced NADPH---hemoprotein reductase] + Oxygen (R04852, EC 1.14.14.19)
* 20alpha-Hydroxycholesterol + [Reduced NADPH---hemoprotein reductase] + Oxygen <=> 17alpha,20alpha-Dihydroxycholesterol + [Oxidized NADPH---hemoprotein reductase] + H2O (R04853, EC 1.14.14.19)
* Eriodictyol + [Reduced NADPH---hemoprotein reductase] + Oxygen <=> Pentahydroxyflavanone + [Oxidized NADPH---hemoprotein reductase] + H2O (R04902, EC 1.14.14.81)
* (S)-Coclaurine + (R)-N-Methylcoclaurine + [Reduced NADPH---hemoprotein reductase] + Oxygen <=> 2'-Norberbamunine + [Oxidized NADPH---hemoprotein reductase] + 2 H2O (R05210, EC 1.14.19.66)
* 2 (R)-N-Methylcoclaurine + [Reduced NADPH---hemoprotein reductase] + Oxygen <=> Guattegaumerine + [Oxidized NADPH---hemoprotein reductase] + 2 H2O (R05215, EC 1.14.19.66)
* Parathion + [Reduced NADPH---hemoprotein reductase] + Oxygen <=> Paraoxon + [Oxidized NADPH---hemoprotein reductase] + Sulfur + H2O (R05259, EC 1.14.14.1)
* Phenylacetic acid + [Reduced NADPH---hemoprotein reductase] + Oxygen <=> 2-Hydroxyphenylacetate + [Oxidized NADPH---hemoprotein reductase] + H2O (R05487, EC 1.14.14.54)
* Lanosterol + 3 [Reduced NADPH---hemoprotein reductase] + 3 Oxygen <=> 4,4-Dimethyl-5alpha-cholesta-8,14,24-trien-3beta-ol + Formate + 3 [Oxidized NADPH---hemoprotein reductase] + 4 H2O (R05640, EC 1.14.14.154)
* Quinine + [Reduced NADPH---hemoprotein reductase] + Oxygen <=> 3-Hydroxyquinine + [Oxidized NADPH---hemoprotein reductase] + H2O (R05727, EC 1.14.14.55)
* (E)-4-Hydroxyphenylacetaldehyde oxime + [Reduced NADPH---hemoprotein reductase] + Oxygen <=> (S)-4-Hydroxymandelonitrile + [Oxidized NADPH---hemoprotein reductase] + 2 H2O (R05728, EC 1.14.14.37)
* Obtusifoliol + 3 [Reduced NADPH---hemoprotein reductase] + 3 Oxygen <=> 4alpha-Methyl-5alpha-ergosta-8,14,24(28)-trien-3beta-ol + Formate + 3 [Oxidized NADPH---hemoprotein reductase] + 4 H2O (R05731, EC 1.14.14.154)
* (S)-N-Methylcoclaurine + [Reduced NADPH---hemoprotein reductase] + Oxygen <=> 3'-Hydroxy-N-methyl-(S)-coclaurine + [Oxidized NADPH---hemoprotein reductase] + H2O (R05732, EC 1.14.14.102)
* 10-Deoxysarpagine + [Reduced NADPH---hemoprotein reductase] + Oxygen <=> Sarpagine + [Oxidized NADPH---hemoprotein reductase] + H2O (R05828, EC 1.14.14.136)
* (19E)-Geissoschizine + [Reduced NADPH---hemoprotein reductase] + Oxygen <=> Polyneuridine aldehyde + [Oxidized NADPH---hemoprotein reductase] + 2 H2O (R05829, EC 1.14.19.81, 1.14.14.-)
* 7-Deoxyloganate + [Reduced NADPH---hemoprotein reductase] + Oxygen <=> Loganate + [Oxidized NADPH---hemoprotein reductase] + H2O (R05832, EC 1.14.14.85)
* Loganate + [Reduced NADPH---hemoprotein reductase] + Oxygen <=> Secologanate + [Oxidized NADPH---hemoprotein reductase] + 2 H2O (R05833, EC 1.14.19.62)
* Ajmalicine + [Reduced NADPH---hemoprotein reductase] + Oxygen <=> Serpentine + [Oxidized NADPH---hemoprotein reductase] + 2 H2O + 2 H+ (R05849, EC 1.14.14.-)
* Tabersonine + [Reduced NADPH---hemoprotein reductase] + Oxygen <=> 16-Hydroxytabersonine + [Oxidized NADPH---hemoprotein reductase] + H2O (R05855, EC 1.14.14.103)
* Vinorine + [Reduced NADPH---hemoprotein reductase] + Oxygen <=> Vomilenine + [Oxidized NADPH---hemoprotein reductase] + H2O (R05877, EC 1.14.14.104)
* (R)-Limonene + [Reduced NADPH---hemoprotein reductase] + Oxygen <=> (+)-trans-Carveol + [Oxidized NADPH---hemoprotein reductase] + H2O (R06119, EC 1.14.14.53)
* ent-Kaurene + [Reduced NADPH---hemoprotein reductase] + Oxygen <=> Kaur-16-en-18-ol + [Oxidized NADPH---hemoprotein reductase] + H2O (R06291, EC 1.14.14.86)
* Kaur-16-en-18-ol + [Reduced NADPH---hemoprotein reductase] + Oxygen <=> Kaur-16-en-18-al + [Oxidized NADPH---hemoprotein reductase] + 2 H2O (R06292, EC 1.14.14.86)
* Kaur-16-en-18-al + [Reduced NADPH---hemoprotein reductase] + Oxygen <=> Kaur-16-en-18-oic acid + [Oxidized NADPH---hemoprotein reductase] + H2O (R06293, EC 1.14.14.86)
* Kaur-16-en-18-oic acid + [Reduced NADPH---hemoprotein reductase] + Oxygen <=> ent-7alpha-Hydroxykaur-16-en-19-oic acid + [Oxidized NADPH---hemoprotein reductase] + H2O (R06294, EC 1.14.14.107)
* ent-7alpha-Hydroxykaur-16-en-19-oic acid + [Reduced NADPH---hemoprotein reductase] + Oxygen <=> Gibberellin A12 aldehyde + [Oxidized NADPH---hemoprotein reductase] + 2 H2O (R06295, EC 1.14.14.107)
* ent-7alpha-Hydroxykaur-16-en-19-oic acid + [Reduced NADPH---hemoprotein reductase] + Oxygen <=> 6beta,7beta-Dihydroxykaurenoic acid + [Oxidized NADPH---hemoprotein reductase] + H2O (R06296, EC 1.14.14.107)
* Gibberellin A12 aldehyde + [Reduced NADPH---hemoprotein reductase] + Oxygen <=> Gibberellin A12 + [Oxidized NADPH---hemoprotein reductase] + H2O (R06297, EC 1.14.14.107)
* Taxa-4(5),11(12)-diene + [Reduced NADPH---hemoprotein reductase] + Oxygen <=> Taxa-4(20),11(12)-dien-5alpha-ol + [Oxidized NADPH---hemoprotein reductase] + H2O (R06306, EC 1.14.14.176)
* Taxa-4(20),11(12)-dien-5alpha-ol + [Reduced NADPH---hemoprotein reductase] + Oxygen <=> Taxa-4(20),11(12)-dien-5alpha,13alpha-diol + [Oxidized NADPH---hemoprotein reductase] + H2O (R06308, EC 1.14.14.106)
* Taxa-4(20),11(12)-dien-5alpha-yl acetate + [Reduced NADPH---hemoprotein reductase] + Oxygen <=> Taxa-4(20),11(12)-dien-5alpha-acetoxy-10beta-ol + [Oxidized NADPH---hemoprotein reductase] + H2O (R06309, EC 1.14.14.105)
* (-)-Abietadiene + [Reduced NADPH---hemoprotein reductase] + Oxygen <=> Abietinol + [Oxidized NADPH---hemoprotein reductase] + H2O (R06351, EC 1.14.14.144)
* Abietinol + [Reduced NADPH---hemoprotein reductase] + Oxygen <=> Abietal + [Oxidized NADPH---hemoprotein reductase] + 2 H2O (R06354, EC 1.14.14.145)
* Apigenin + [Reduced NADPH---hemoprotein reductase] + Oxygen <=> Luteolin + [Oxidized NADPH---hemoprotein reductase] + H2O (R06537, EC 1.14.14.81, 1.14.14.82)
* Kaempferol + [Reduced NADPH---hemoprotein reductase] + Oxygen <=> Quercetin + [Oxidized NADPH---hemoprotein reductase] + H2O (R06538, EC 1.14.14.81, 1.14.14.82)
* Formononetin + [Reduced NADPH---hemoprotein reductase] + Oxygen <=> 2'-Hydroxyformononetin + [Oxidized NADPH---hemoprotein reductase] + H2O (R06560, EC 1.14.14.89, 1.14.14.90)
* Biochanin A + [Reduced NADPH---hemoprotein reductase] + Oxygen <=> 2'-Hydroxybiochanin A + [Oxidized NADPH---hemoprotein reductase] + H2O (R06561, EC 1.14.14.90)
* 4-Coumaroylshikimate + [Reduced NADPH---hemoprotein reductase] + Oxygen <=> 5-O-Caffeoylshikimic acid + [Oxidized NADPH---hemoprotein reductase] + H2O (R06582, EC 1.14.14.96)
* Daidzein + [Reduced NADPH---hemoprotein reductase] + Oxygen <=> 2'-Hydroxydaidzein + [Oxidized NADPH---hemoprotein reductase] + H2O (R06606, EC 1.14.14.90)
* Genistein + [Reduced NADPH---hemoprotein reductase] + Oxygen <=> 2'-Hydroxygenistein + [Oxidized NADPH---hemoprotein reductase] + H2O (R06607, EC 1.14.14.90)
* Arachidonate + [Reduced NADPH---hemoprotein reductase] + Oxygen <=> 20-HETE + [Oxidized NADPH---hemoprotein reductase] + H2O (R07041, EC 1.14.14.80)
* Arachidonate + [Reduced NADPH---hemoprotein reductase] + Oxygen <=> 19(S)-HETE + [Oxidized NADPH---hemoprotein reductase] + H2O (R07046, EC 1.14.14.1, 1.14.14.80)
* Glyceocarpin + [Reduced NADPH---hemoprotein reductase] + Oxygen <=> (-)-Glyceollin II + [Oxidized NADPH---hemoprotein reductase] + 2 H2O (R07195, EC 1.14.14.135)
* Glyceocarpin + [Reduced NADPH---hemoprotein reductase] + Oxygen <=> Glyceollin III + [Oxidized NADPH---hemoprotein reductase] + 2 H2O (R07196, EC 1.14.14.135)
* 4-Glyceollidin + [Reduced NADPH---hemoprotein reductase] + Oxygen <=> (-)-Glyceollin I + [Oxidized NADPH---hemoprotein reductase] + 2 H2O (R07197, EC 1.14.14.135)
* Liquiritigenin + [Reduced NADPH---hemoprotein reductase] + Oxygen <=> Licodione + [Oxidized NADPH---hemoprotein reductase] + H2O (R07198, EC 1.14.14.162)
* Abscisate + [Reduced NADPH---hemoprotein reductase] + Oxygen <=> 8'-Hydroxyabscisate + [Oxidized NADPH---hemoprotein reductase] + H2O (R07202, EC 1.14.14.137)
* Lithocholic acid + [Reduced NADPH---hemoprotein reductase] + Oxygen <=> Murideoxycholate + [Oxidized NADPH---hemoprotein reductase] + H2O (R07203, EC 1.14.14.138)
* 3alpha,7alpha-Dihydroxy-5beta-cholestane + [Reduced NADPH---hemoprotein reductase] + Oxygen <=> 3alpha,7alpha,12alpha-Trihydroxy-5beta-cholestane + [Oxidized NADPH---hemoprotein reductase] + H2O (R07204, EC 1.14.14.139)
* Taurochenodeoxycholate + [Reduced NADPH---hemoprotein reductase] + Oxygen <=> Taurohyocholate + [Oxidized NADPH---hemoprotein reductase] + H2O (R07205, EC 1.14.14.57)
* Lithocholic acid + [Reduced NADPH---hemoprotein reductase] + Oxygen <=> Hyodeoxycholate + [Oxidized NADPH---hemoprotein reductase] + H2O (R07206, EC 1.14.14.57)
* Cholesterol + [Reduced NADPH---hemoprotein reductase] + Oxygen <=> Cerebrosterol + [Oxidized NADPH---hemoprotein reductase] + H2O (R07207, EC 1.14.14.25)
* Cerebrosterol + [Reduced NADPH---hemoprotein reductase] + Oxygen <=> (24S)-Cholest-5-ene-3beta,7alpha,24-triol + [Oxidized NADPH---hemoprotein reductase] + H2O (R07208, EC 1.14.14.26)
* 25-Hydroxycholesterol + [Reduced NADPH---hemoprotein reductase] + Oxygen <=> Cholest-5-ene-3beta,7alpha,25-triol + [Oxidized NADPH---hemoprotein reductase] + H2O (R07209, EC 1.14.14.29)
* Glyceocarpin + [Reduced NADPH---hemoprotein reductase] + Oxygen <=> Glyceollin + [Oxidized NADPH---hemoprotein reductase] + 2 H2O (R07356, EC 1.14.14.135)
* 4-Glyceollidin + [Reduced NADPH---hemoprotein reductase] + Oxygen <=> Glyceollin + [Oxidized NADPH---hemoprotein reductase] + 2 H2O (R07357, EC 1.14.14.135)
* Flavanone + [Reduced NADPH---hemoprotein reductase] + Oxygen <=> 3'-Hydroxyflavanone + [Oxidized NADPH---hemoprotein reductase] + H2O (R07369, EC 1.14.14.81)
* 3'-Hydroxyflavanone + [Reduced NADPH---hemoprotein reductase] + Oxygen <=> 3',5'-Dihydroxyflavanone + [Oxidized NADPH---hemoprotein reductase] + H2O (R07370, EC 1.14.14.81)
* Isoflavone + [Reduced NADPH---hemoprotein reductase] + Oxygen <=> 2'-Hydroxyisoflavone + [Oxidized NADPH---hemoprotein reductase] + H2O (R07371, EC 1.14.14.90)
* Cholest-5-ene-3beta,26-diol + [Reduced NADPH---hemoprotein reductase] + Oxygen <=> 7alpha,27-Dihydroxycholesterol + [Oxidized NADPH---hemoprotein reductase] + H2O (R07372, EC 1.14.14.23, 1.14.14.29)
* Indole + [Reduced NADPH---hemoprotein reductase] + Oxygen <=> Indolin-2-one + [Oxidized NADPH---hemoprotein reductase] + H2O (R07403, EC 1.14.14.153)
* Indolin-2-one + [Reduced NADPH---hemoprotein reductase] + Oxygen <=> 3-Hydroxyindolin-2-one + [Oxidized NADPH---hemoprotein reductase] + H2O (R07421, EC 1.14.14.157)
* 3-Hydroxyindolin-2-one + [Reduced NADPH---hemoprotein reductase] + Oxygen <=> HBOA + [Oxidized NADPH---hemoprotein reductase] + H2O (R07422, EC 1.14.14.109)
* HBOA + [Reduced NADPH---hemoprotein reductase] + Oxygen <=> DIBOA + [Oxidized NADPH---hemoprotein reductase] + H2O (R07423, EC 1.14.14.110)
* Campesterol + Oxygen + [Reduced NADPH---hemoprotein reductase] <=> 22alpha-Hydroxy-campesterol + [Oxidized NADPH---hemoprotein reductase] + H2O (R07445, EC 1.14.14.178, 1.14.13.-)
* 22alpha-Hydroxy-campesterol + [Reduced NADPH---hemoprotein reductase] + Oxygen <=> (22S)-22-Hydroxycampest-4-en-3-one + [Oxidized NADPH---hemoprotein reductase] + 2 H2O (R07446, EC 1.14.19.79)
* 6-Deoxocastasterone + Oxygen + [Reduced NADPH---hemoprotein reductase] <=> 6alpha-Hydroxycastasterone + H2O + [Oxidized NADPH---hemoprotein reductase] (R07450, EC 1.14.14.179, 1.14.-.-)
* 6alpha-Hydroxycastasterone + Oxygen + [Reduced NADPH---hemoprotein reductase] <=> Castasterone + 2 H2O + [Oxidized NADPH---hemoprotein reductase] (R07451, EC 1.14.14.179, 1.14.-.-)
* Campest-4-en-3-one + Oxygen + [Reduced NADPH---hemoprotein reductase] <=> (22S)-22-Hydroxycampest-4-en-3-one + [Oxidized NADPH---hemoprotein reductase] + H2O (R07452, EC 1.14.14.178, 1.14.13.-)
* 5alpha-Campestan-3-one + Oxygen + [Reduced NADPH---hemoprotein reductase] <=> 22alpha-Hydroxy-5alpha-campestan-3-one + [Oxidized NADPH---hemoprotein reductase] + H2O (R07453, EC 1.14.14.178, 1.14.13.-)
* Campestanol + Oxygen + [Reduced NADPH---hemoprotein reductase] <=> 6-Deoxocathasterone + [Oxidized NADPH---hemoprotein reductase] + H2O (R07454, EC 1.14.14.178, 1.14.13.-)
* 6-Deoxoteasterone + 2 Oxygen + 2 [Reduced NADPH---hemoprotein reductase] <=> Teasterone + 3 H2O + 2 [Oxidized NADPH---hemoprotein reductase] (R07455, EC 1.14.14.179)
* 3-Dehydro-6-deoxoteasterone + 2 Oxygen + 2 [Reduced NADPH---hemoprotein reductase] <=> 3-Dehydroteasterone + 3 H2O + 2 [Oxidized NADPH---hemoprotein reductase] (R07457, EC 1.14.14.179)
* 6-Deoxotyphasterol + 2 Oxygen + 2 [Reduced NADPH---hemoprotein reductase] <=> Typhasterol + 3 H2O + 2 [Oxidized NADPH---hemoprotein reductase] (R07458, EC 1.14.14.179)
* Castasterone + [Reduced NADPH---hemoprotein reductase] + Oxygen <=> Brassinolide + [Oxidized NADPH---hemoprotein reductase] + 2 H2O (R07471, EC 1.14.14.180, 1.14.-.-)
* Zeinoxanthin + [Reduced NADPH---hemoprotein reductase] + Oxygen <=> Lutein + [Oxidized NADPH---hemoprotein reductase] + H2O (R07531, EC 1.14.14.158)
* 6,7,4'-Trihydroxyflavanone + Oxygen + [Reduced NADPH---hemoprotein reductase] <=> 2,6,7,4'-Tetrahydroxyisoflavanone + H2O + [Oxidized NADPH---hemoprotein reductase] (R07715, EC 1.14.14.87)
* Calycosin + [Reduced NADPH---hemoprotein reductase] + Oxygen <=> Pseudobaptigenin + [Oxidized NADPH---hemoprotein reductase] + 2 H2O (R07745, EC 1.14.19.63)
* Pseudobaptigenin + [Reduced NADPH---hemoprotein reductase] + Oxygen <=> 2',7-Dihydroxy-4',5'-methylenedioxyisoflavone + [Oxidized NADPH---hemoprotein reductase] + H2O (R07746, EC 1.14.14.90)
* Biochanin A + [Reduced NADPH---hemoprotein reductase] + Oxygen <=> Pratensein + [Oxidized NADPH---hemoprotein reductase] + H2O (R07776, EC 1.14.14.88)
* Liquiritigenin + Oxygen + [Reduced NADPH---hemoprotein reductase] <=> 2,7,4'-Trihydroxyisoflavanone + H2O + [Oxidized NADPH---hemoprotein reductase] (R07777, EC 1.14.14.87)
* Naringenin + Oxygen + [Reduced NADPH---hemoprotein reductase] <=> 2-Hydroxy-2,3-dihydrogenistein + H2O + [Oxidized NADPH---hemoprotein reductase] (R07778, EC 1.14.14.87)
* 22alpha-Hydroxy-campesterol + [Reduced NADPH---hemoprotein reductase] + Oxygen <=> (22R,23R)-22,23-Dihydroxycampesterol + [Oxidized NADPH---hemoprotein reductase] + H2O (R07786, EC 1.14.14.147)
* (22S)-22-Hydroxycampest-4-en-3-one + [Reduced NADPH---hemoprotein reductase] + Oxygen <=> (22R,23R)-22,23-Dihydroxy-campest-4-en-3-one + [Oxidized NADPH---hemoprotein reductase] + H2O (R07787, EC 1.14.14.147)
* 22alpha-Hydroxy-5alpha-campestan-3-one + [Reduced NADPH---hemoprotein reductase] + Oxygen <=> 3-Dehydro-6-deoxoteasterone + [Oxidized NADPH---hemoprotein reductase] + H2O (R07791, EC 1.14.14.147)
* 3-epi-6-Deoxocathasterone + [Reduced NADPH---hemoprotein reductase] + Oxygen <=> 6-Deoxotyphasterol + [Oxidized NADPH---hemoprotein reductase] + H2O (R07792, EC 1.14.14.147)
* alpha-Carotene + [Reduced NADPH---hemoprotein reductase] + Oxygen <=> alpha-Cryptoxanthin + [Oxidized NADPH---hemoprotein reductase] + H2O (R07850, EC 1.14.14.158)
* Liquiritigenin + [Reduced NADPH---hemoprotein reductase] + Oxygen <=> Butin + [Oxidized NADPH---hemoprotein reductase] + H2O (R08002, EC 1.14.14.82)
* Garbanzol + [Reduced NADPH---hemoprotein reductase] + Oxygen <=> Fustin + [Oxidized NADPH---hemoprotein reductase] + H2O (R08032, EC 1.14.14.82)
